A mathematical model

Component Protocol
  values: I_app = 0 uA per uF

This is A novel computational model of the human ventricular action potential and Ca transient (CellML model, repository ModelEngineering/ExplorerSB).

Publication: PMID 19835882

This CellML model is part of a CellML 1.1 model, this segment contain no stimulus protocol. The units are consistent throughout and it runs in OpenCell to recreate the published results.
ABSTRACT: We have developed a detailed mathematical model for Ca handling and ionic currents in the human ventricular myocyte. Our aims were to: (1) simulate basic excitation-contraction coupling phenomena; (2) use realistic repolarizing K current densities; (3) reach steady-state. The model relies on the framework of the rabbit myocyte model previously developed by our group, with subsarcolemmal and junctional compartments where ion channels sense higher [Ca] vs. bulk cytosol. Ion channels and transporters have been modeled on the basis of the most recent experimental data from human ventricular myocytes. Rapidly and slowly inactivating components of I(to) have been formulated to differentiate between endocardial and epicardial myocytes. Transmural gradients of Ca handling proteins and Na pump were also simulated. The model has been validated against a wide set of experimental data including action potential duration (APD) adaptation and restitution, frequency-dependent increase in Ca transient peak and [Na](i). Interestingly, Na accumulation at fast heart rate is a major determinant of APD shortening, via outward shifts in Na pump and Na-Ca exchange currents. We investigated the effects of blocking K currents on APD and repolarization reserve: I(Ks) block does not affect the former and slightly reduces the latter; I(K1) blockade modestly increases APD and more strongly reduces repolarization reserve; I(Kr) blockers significantly prolong APD, an effect exacerbated as pacing frequency is decreased, in good agreement with experimental results in human myocytes. We conclude that this model provides a useful framework to explore excitation-contraction coupling mechanisms and repolarization abnormalities at the single myocyte level.
The original paper reference is cited below:
A novel computational model of the human ventricular action potential and Ca transient, Eleonora Grandi, Francesco S. Pasqualini, Donald M. Bers, 2010, Journal of Molecular and Cellular Cardiology, volume 48, 112-121. PubMed ID: 19835882